non-hemolytic phospholipase C precursor (plcN, PA3319)

Organism: Pseudomonas aeruginosa PAO1
Location: Extracellular
General function: lipid catabolic process, protein secretion by the type II secretion system, protein transport by the Tat complex
Specific function: phospholipase C activity, hydrolase activity, acting on ester bonds, phosphatidylcholine phospholipase C activity, lipase activity

Gene Ontology
Function: phospholipase C activity; hydrolase activity, acting on ester bonds; phosphatidylcholine phospholipase C activity; lipase activity
Process: lipid catabolic process; protein secretion by the type II secretion system; protein transport by the Tat complex